Pathway: glycolysis
Organism: Aeromonas hydrophila subsp. hydrophila (strain ATCC 7966 / DSM 30187 / BCRC 13018 / CCUG 14551 / JCM 1027 / KCTC 2358 / NCIMB 9240 / NCTC 8049)

Class: Carbohydrate degradation

Sub-pathway: D-glyceraldehyde 3-phosphate and glycerone phosphate from D-glucose
Step 2 of 4: Glucose-6-phosphate isomerase, gene pgi (AHA_0154), UniProt A0KEM2, EC 5.3.1.9
  alpha-D-glucose 6-phosphate = beta-D-fructose 6-phosphate [RHEA:11816]
  Location: Cytoplasm
  Evidence for the pathway: by sequence model

Sub-pathway: pyruvate from D-glyceraldehyde 3-phosphate
Step 2 of 5: Phosphoglycerate kinase, gene pgk (AHA_0781), UniProt A0KGD3, EC 2.7.2.3
  (2R)-3-phosphoglycerate + ATP = (2R)-3-phospho-glyceroyl phosphate + ADP [RHEA:14801]
  Location: Cytoplasm
  Evidence for the pathway: by sequence model
Step 4 of 5: Enolase, gene eno (AHA_0821), UniProt A0KGH3, EC 4.2.1.11
  (2R)-2-phosphoglycerate = phosphoenolpyruvate + H2O [RHEA:10164]
  Cofactors: Mg(2+)
  Location: Cytoplasm. Secreted. Cell surface
  Evidence for the pathway: by sequence model
